eupatilin
Rattus norvegicus, Comparative Toxicogenomics Database, MeSH C045325

Interactions in context:
- eupatilin inhibits the reaction [[potassium oxonate co-treated with Hypoxanthine] results in decreased expression of ABCG2 protein] (PMID 38052408)
- eupatilin inhibits the reaction [[potassium oxonate co-treated with Hypoxanthine] results in increased secretion of IL1B protein] (PMID 38052408)
- eupatilin inhibits the reaction [[potassium oxonate co-treated with Hypoxanthine] results in increased secretion of IL6 protein] (PMID 38052408)
- eupatilin inhibits the reaction [[potassium oxonate co-treated with Hypoxanthine] results in increased expression of SLC2A12 protein] (PMID 38052408)
- eupatilin inhibits the reaction [[potassium oxonate co-treated with Hypoxanthine] results in increased expression of SLC2A9 protein] (PMID 38052408)

Effects on cell and tissue processes:
- eupatilin inhibits the reaction [[potassium oxonate co-treated with Hypoxanthine] results in increased adenosine deaminase activity], in Liver, Blood, Serum (PMID 38052408)
- eupatilin inhibits the reaction [[potassium oxonate co-treated with Hypoxanthine] results in decreased catalase activity], in Kidney (PMID 38052408)
- eupatilin inhibits the reaction [[potassium oxonate co-treated with Hypoxanthine] results in increased negative regulation of glutathione biosynthetic process], in Kidney (PMID 38052408)
- eupatilin inhibits the reaction [[potassium oxonate co-treated with Hypoxanthine] results in increased negative regulation of superoxide dismutase activity], in Kidney (PMID 38052408)
- eupatilin inhibits the reaction [[potassium oxonate co-treated with Hypoxanthine] results in increased positive regulation of lipid catabolic process], in Kidney (PMID 38052408)
- eupatilin inhibits the reaction [[potassium oxonate co-treated with Hypoxanthine] results in increased urate biosynthetic process], in Blood, Serum (PMID 38052408)
- eupatilin inhibits the reaction [[potassium oxonate co-treated with Hypoxanthine] results in increased xanthine oxidase activity], in Liver, Blood, Serum (PMID 38052408)
